MtfA peptidase
KEGG ortholog K09933
Symbol: mtfA

Functional classification
  KEGG Orthology (KO) > Brite Hierarchies > Protein families: metabolism > Peptidases and inhibitors
  Peptidases and inhibitors > Metallo peptidases > Family M90

Genes in model organisms
  Escherichia coli K-12 MG1655: mtfA
  Pseudomonas aeruginosa PAO1: PA4030
  Synechocystis sp. PCC 6803: slr2042

Cross-references
  COG: COG3228

References
  Becker AK et al. YeeI, a novel protein involved in modulation of the activity of the glucose-phosphotransferase system in Escherichia coli K-12. J Bacteriol 188:5439-49 (2006) PMID:16855233
